3-dehydroquinate dehydratase (gene AROD, UniProt A1ABN0, HMDBP12849); also called 3-dehydroquinase, Type I DHQase, Type I dehydroquinase, DHQ1

Organism: Escherichia coli APEC O1
EC: 4.2.1.10
Specific function: Involved in the third step of the chorismate pathway, which leads to the biosynthesis of aromatic amino acids. Catalyzes the cis-dehydration of 3-dehydroquinate (DHQ) and introduces the first double bond of the aromatic ring to yield 3-dehydroshikimate.
Domains: DHquinase_I (PF01487)

Pathways:
Biosynthesis of amino acids (map01230); Biosynthesis of secondary metabolites (map01110); chorismate biosynthesis; Phenylalanine, tyrosine and tryptophan biosynthesis (map00400)

Associated metabolites:
D-Erythrose

Gene Ontology:
Biological process: cellular amino acid biosynthetic process; aromatic amino acid family biosynthetic process; chorismate biosynthetic process
Molecular function: 3-dehydroquinate dehydratase activity

References:
PMID 17293413